Relations of Homo sapiens MOB2 in Comparative Toxicogenomics Database, through Pathway Commons

MOB2 is affected by 17beta-estradiol [PMID 31614463]; 4,4'-sulfonyldiphenol [PMID 31601247]; Aflatoxin B2 alpha [PMID 30157460]; Arsenic [PMID 25304211]; N(alpha)-methyl-L-tryptophan [PMID 31054353]; Zinc deficiency [PMID 18593933]; acetylsalicylic acid [PMID 15456535]; aflatoxin B1 [PMID 27153756]; aristolochic acid A [PMID 33212167]; benzo[a]pyrene [PMID 30157460]; benzo[e]pyrene [PMID 30157460]; bisphenol A [PMID 31601247]; cyclosporin A [PMID 25562108]; dicrotophos [PMID 28302478]; fulvestrant [PMID 31601247]; leflunomide [PMID 28988120]; methapyrilene [PMID 30157460]; urethane [PMID 28818685].